Possible Homo sapiens genes, matched automatically to the figure's text: NOTCH1, PIN1, UNK, FBXW7, CCND1

Caption: PIN1 acts at multiple levels of cooperating cellular pathways. NOTCH receptor and RAS-dependent pathways are indicated as examples of signal transduction pathways that are regulated by PIN1 at multiple levels. Furthermore, PIN1 enables active cross-talk between different pathways, e.g., by promoting nuclear translocation of PKM2 after EGFR-stimulated phosphorylation by ERKs, that in turn serves to enhance c-MYC transcriptional activity. (Left) The NOTCH pathway is activated by a ligand-dependent cleavage of the membrane-bound receptor that releases the Notch intracellular domain (NICD), which translocates into the nucleus where it promotes the transactivation of several target genes. This signal is turned off by the E3-ubiquitin ligase FBXW7 as a safeguard mechanism against excessive NOTCH signaling. PIN1 is harnessed by the NOTCH pathway to sustain its own signaling, indeed PIN1 boosts the cleavage of the NOTCH1 receptor and prevents the interaction of NICD1 and NICD4 with FBXW7, increasing in this way pathway activation, protein stability and transcriptional activity. In some contexts, PIN1 can also directly block FBXW7 activity. Moreover, some NOTCH transcriptional targets, such as CYCLIN D1 and c-MYC, are also direct PIN1 targets, thus suggesting that PIN1 may amplify also the NOTCH transcriptional program. Notably NICD1 and NICD4 directly promote Pin1 transcription. Blue color indicates PIN1-activated proteins, red color indicates PIN1-inhibited proteins. Arrows and blocked lines show positive and negative effects, respectively. (Right) In response to growth stimuli, RAS activates the Raf kinase, which in turn activates downstream MAPKs that phosphorylate c-FOS and c-JUN causing the formation of the AP-1 transcription factor that transactivates the CYCLIN D1 gene. CYCLIN D1-CDK4/6 complex, in turn, blocks pRb, unleashing the transcription factor E2F, boosting in this way cell cycle progression. PIN1 itself is a direct transcriptional target of E2F and strongly promotes the RAS/MAPKs/CYCLIN/CDK cascade at multiple levels: (i) by blocking negative feed-back regulation of RAF by MAPKs, (ii) by enhancing both transcription and protein stability of CYCLIN D1, and (iii) by blocking the activity of pRB.
Paper: Oncogenic Hijacking of the PIN1 Signaling Network. Alessandro Zannini, et al. Front Oncol. 2019;9:94. PMC6401644, Figure 3
Pathway figure: PIN1 acts at multiple levels of cooperating cellular pathways
